Regulated operon: glyA
Species: Bacillus subtilis 168
Database: DBTBS 4.1

Genes; Synonyms; Direction; Genome position; function, COG ID and conserved groups, where given
glyA; ipc-34d; -; 3789190..3790437; COG0112E; glyA-BAC glyA-STA
Operon evidence: Genome analysis
Reference: Genbank Z38002, Genbank L47648
Comments: no terminator identified in Genbank L47648
Binding factor
Regulation; Location; Absolute position; Binding seq.(cis-element); Experimental evidence
LrpA; Negative; ND; ND; ND
Dartois V, et al. (1997): DB
LrpB; Negative; ND; ND; ND
Dartois V, et al. (1997): DB
PurR; Negative; -120:-61; 3790541..3790600; AATAAATTCCGAACTTTAAATTAAATTTAAGTTATTAATATTCGTTTTTACCAATAAAAA
Saxild HH, et al. (2001): HM DB RG DP SDM
SigA; Promoter; -41:+5; 3790476..3790521; ATCTTTTACATCGGCCTTAAAAACCATGTACAATAGTGATGGTAAA
Saxild HH, et al. (2001): PE RG
Terminator sequence; Absolute position; Position from stop codon; Free energy [kcal/mol]
Downstream of
TAAAACCCGCTTGGGCTTATGCCCGGCGGGTTTTTTGACGATGTT >>>>>>>>>>> <<<<<<<<<<
glyA
